Target: TBC1D9
Organism: Homo sapiens
Identifier: Q6ZT07
Protein name: TBC1 domain family member 9

Regulation collected from pathway and interaction resources:
1. Signalling regulators without a cited paper, each activates TBC1D9: SGCB [Wang]
2. AR (Androgen receptor) regulates transcription of TBC1D9 [HTRIdb; PMID 20610535]
3. FOXP3 (Forkhead box protein P3) regulates transcription of TBC1D9 [HTRIdb; PMID 20554955]
4. PRDM14 (PR domain zinc finger protein 14) regulates transcription of TBC1D9 [HOCOMOCO, PAZAR, DoRothEA confidence C; PMID 20953172]

Intercellular roles and location: intracellular, transmembrane